Network: Salmonella SopE/E2 to RhoA signaling pathway
KEGG network element N01131, Homo sapiens
Type: Pathogen

Definition
SopE/E2 -> RHOA -> ROCK2 -> FHOD1

Steps
(1) SopE/E2 (sopE) activates RHOA.
(2) RHOA activates ROCK2.
(3) ROCK2 activates FHOD1.

Perturbants
* K13741 (SopE/E2)  sopE; guanine nucleotide exchange factor SopE

Genes
* RHOA; ras homolog family member A (GeneID 387)
* ROCK2; Rho associated coiled-coil containing protein kinase 2 (GeneID 9475)
* FHOD1; formin homology 2 domain containing 1 (GeneID 29109)

Network maps
* Salmonella (nt06181)

Pathways
* Salmonella infection (hsa05132)

Diseases
* Salmonellosis (H00113)

References
* Truong D et al. Formin-mediated actin polymerization promotes Salmonella invasion. Cell Microbiol 15:2051-63 (2013) PMID:23869992
